Pathway figure: Mechanism of CA125 elevation in presence of DR inferred from cardiovascular diseases
Paper: Serum CA125 Level Is Associated with Diabetic Retinopathy in Chinese Patients with Type 2 Diabetes. Litong Yao, et al. Diabetes Metab Syndr Obes. 2020;13:1803-1812. PMC7250309, F2
Possible Homo sapiens genes, matched automatically to the figure's text: IL6, TNF, MAPK8, MAPK9, MAPK10, TGFB1, TGFB2, TGFB3

Caption: Potential mechanism of CA125 elevation in presence of DR inferred from cardiovascular diseases. Serum CA125 elevation in cardiovascular diseases was in response to inflammatory stimulation, cytokines overexpression including IL-6 and TNF-α and congestion or fluid overload. CA125 synthesis is achieved through JNK signaling pathway of mesothelial cells. Phosphorylation of JNK signaling pathway lead to polarization to M1 macrophage cell, trigger excessive inflammation, cytokines activation including IL-6 and TGF-β and cause vessel dilation and hyperplasia in microglial cells of retina. The potential mechanism of CA125 elevation in presence of DR may infer from cardiovascular disease as dotted lines.Abbreviations: CA125, carbohydrate antigen 125; DR, diabetic retinopathy; JNK, c-Jun N-terminal kinase; M1, M1 macrophage cell; IL-6, interleukin-6; TNF-α, tumor necrosis factor-α; TGF-β, transforming growth factor-β.
